Organism: Lactobacillus johnsonii (strain CNCM I-12250 / La1 / NCC 533)

Member: Nucleoside deoxyribosyltransferase, gene ntd (LJ_0124), UniProt Q74LQ9, EC 2.4.2.6
  2-deoxy-D-ribosyl-base(1) + base(2) = 2-deoxy-D-ribosyl-base(2) + base(1).

Pathway: nucleotide salvage pathway (nucleotide metabolism) in Lactobacillus johnsonii (strain CNCM I-12250 / La1 / NCC 533).
